Automatic matches of the figure's words to Homo sapiens gene names (unchecked): TYK2, JAK1, IRF9, OAS1

Caption: A hypothetical model of TMEM2 exerting its antiviral functions. TMEM2 activates the JAK–STAT signaling pathway and regulates the levels of p-Tyk2, p-JAK1, p-STAT1, p-STAT2, MxA and OAS1 in HepG2 and HepG2.2.15 cells. IFN can also activate the JAK–STAT signaling pathway and upregulate TMEM2 expression, leading to enhanced inhibitory effects of IFN on HBV production. Furthermore, TMEM2 increases the translocation of IRF9 into nuclei, thus enhancing the expression of a luciferase reporter gene under the control of ISRE motifs
Paper: TMEM2 inhibits hepatitis B virus infection in HepG2 and HepG2.2.15 cells by activating the JAK–STAT signaling pathway. X Zhu, et al. Cell Death Dis. 2016 Jun;7(6):e2239. PMC5143376, F8
Pathway figure: Hypothetical model of TMEM2 exerting its antiviral functions
